Organism: Homo sapiens

Regulation collected from pathway and interaction resources:
CTNNB1 (Catenin beta-1) induces transcription of [this gene product] [TFactS; PMID 15592430]

Intercellular roles and location: cell surface, ecm, extracellular, intracellular, peripheral, plasma membrane, receptor, transmembrane

Target: LY6G6D
Identifier: O95868
Protein name: Lymphocyte antigen 6 complex locus protein G6d